# phthiodiolone/phenolphthiodiolone dimycocerosates ketoreductase
KEGG ortholog K14728
EC: 1.2.-.-

[Genes in model organisms]
- Mycobacterium tuberculosis H37Rv: Rv2951c
